VDR: innate immunity interactions
Curated in InnateDB. Organism: Homo sapiens.

- BAG1 physically associates with VDR (physical association). coimmunoprecipitation, prostate cancer cell line, PMID 10967105
- CSNK2A1 phosphorylates VDR (phosphorylation reaction; VDR as enzyme, CSNK2A1 as enzyme). protein kinase assay, fibroblast, kidney, PMID 8622969
- SRC directly interacts with VDR (direct interaction). pull down, PMID 15249124
- VDR and TCF3 complex with CYP27B1 promoter (complex assembly; TCF3 RNA, CYP27B1 DNA). chromatin immunoprecipitation assay, epithelial cell, breast adenocarcinoma cell line, PMID 16252006
- VDR homodimers physically associate with Spp1 response element (physical association; Spp1 DNA). x-ray crystallography, PMID 11980721
- VDR physically associates with CD14 gene (physical association; CD14 DNA). chromatin immunoprecipitation assay, monocyte, peripheral blood, PMID 24185200
- VDR physically associates with CLASRP (physical association). two hybrid, PMID 15604093
- VDR physically associates with CREBBP (physical association). pull down, PMID 10406465
- VDR physically associates with CSF2 enhancer (physical association; CSF2 DNA). coimmunoprecipitation, T cell, T-lymphocyte cell line, PMID 10330159
- VDR physically associates with CYP27B1 promoter (physical association; CYP27B1 DNA). chromatin immunoprecipitation assay, epithelial cell, breast adenocarcinoma cell line, PMID 16252006
- VDR physically associates with FANCE gene (physical association; FANCE DNA). chromatin immunoprecipitation assay, monocyte, peripheral blood, PMID 24185200
- VDR physically associates with GABARAPL1 (physical association). two hybrid, PMID 15604093
- VDR physically associates with GABARAPL2 (physical association). two hybrid, PMID 15604093
- VDR physically associates with GTF2B (physical association). fluorescence technology, PMID 15249124
- VDR physically associates with HBEGF gene (physical association; HBEGF DNA). chromatin immunoprecipitation assay, monocyte, peripheral blood, PMID 24185200
- VDR physically associates with HMGN3 (physical association). two hybrid, PMID 15604093
- VDR physically associates with IGHE promoter (physical association; IGHE DNA). chromatin immunoprecipitation assay, B cell, peripheral blood mononuclear cell, PMID 20926124
- VDR physically associates with JUN (physical association). pull down, PMID 10330159
- VDR physically associates with KDM5A (physical association). pull down, PMID 11358960
- VDR physically associates with MED1 (physical association). pull down, PMID 12796488
- VDR physically associates with MED1 (physical association). pull down, PMID 9653119; pull down, PMID 12089346
- VDR physically associates with MED1 (physical association). two hybrid, osteoblast, osteoblast, PMID 12796488
- VDR physically associates with MED14 (physical association). pull down, lymphocyte, Burkitt lymphoma cell line, PMID 12089346
- VDR physically associates with MED23 (physical association). pull down, lymphocyte, Burkitt lymphoma cell line, PMID 12089346
- VDR physically associates with NCOA1 (physical association). pull down, PMID 12796488
- VDR physically associates with NCOA1 (physical association). pull down, PMID 15249124
- VDR physically associates with NCOA1 (physical association). two hybrid, PMID 15604093
- VDR physically associates with NCOA1 (physical association). two hybrid, osteoblast, osteoblast, PMID 12796488; two hybrid, epithelial cell, embryonic kidney cell line, PMID 9878542
- VDR physically associates with NCOA2 (physical association). pull down, PMID 12089346
- VDR physically associates with NCOA3 (physical association). pull down, PMID 10406465
- VDR physically associates with NCOA3 (physical association). pull down, PMID 9267036
- VDR physically associates with NCOA6 (physical association). transcriptional complementation assay, epithelial cell, cervical cancer cell line, PMID 10866662
- VDR physically associates with NCOR2 (physical association). two hybrid, epithelial cell, embryonic kidney cell line, PMID 9878542
- VDR physically associates with NFKBIA gene (physical association; NFKBIA DNA). chromatin immunoprecipitation assay, monocyte, peripheral blood, PMID 24185200
- VDR physically associates with NR0B2 (physical association). two hybrid, PMID 15604093
- VDR physically associates with NR1H2 (physical association). two hybrid, PMID 15604093
- VDR physically associates with NRIP1 (physical association). two hybrid, PMID 15604093
- VDR physically associates with Ncoa2 (physical association). pull down, PMID 11514567
- VDR physically associates with Ncoa2 (physical association). transcriptional complementation assay, PMID 9920895
- VDR physically associates with PDCD1LG2 gene (physical association; PDCD1LG2 DNA). chromatin immunoprecipitation assay, monocyte, peripheral blood, PMID 24185200
- VDR physically associates with PDGFA promoter (physical association; PDGFA DNA). chromatin immunoprecipitation assay, epithelial cell, choriocarcinoma cell line, PMID 15829977
- VDR physically associates with PPP1CA (physical association). coimmunoprecipitation, epithelial cell, colorectal adenocarcinoma cell line, PMID 12036952
- VDR physically associates with PPP2CA (physical association). coimmunoprecipitation, epithelial cell, colorectal adenocarcinoma cell line, PMID 12036952
- VDR physically associates with Psmc5 (physical association). two hybrid, PMID 14702340
- VDR physically associates with RXRA (physical association). coimmunoprecipitation, epithelial cell, colorectal adenocarcinoma cell line, PMID 12036952
- VDR physically associates with RXRA (physical association). coimmunoprecipitation, epithelial cell, colorectal adenocarcinoma cell line, PMID 16357103
- VDR physically associates with RXRA (physical association). electrophoretic mobility shift assay, PMID 15829977
- VDR physically associates with RXRA (physical association). two hybrid, PMID 15604093
- VDR physically associates with RXRA (physical association). two hybrid, epithelial cell, embryonic kidney cell line, PMID 9878542
- VDR physically associates with RXRB (physical association). two hybrid, PMID 15604093
- VDR physically associates with RXRG (physical association). two hybrid, PMID 15604093
- VDR physically associates with Rxra (physical association). pull down, PMID 12796488
- VDR physically associates with Rxra (physical association). two hybrid, osteoblast, osteoblast, PMID 12796488
- VDR physically associates with SNW1 (physical association). far western blotting, epithelial cell, ovary cell line, PMID 9632709
- VDR physically associates with SNW1 (physical association). pull down, PMID 9632709
- VDR physically associates with STAT1 (physical association). coimmunoprecipitation, fibroblast, fibrosarcoma cell line, PMID 11909970
- VDR physically associates with STAT1 (physical association). pull down, PMID 11909970
- VDR physically associates with SULT2A1 (physical association). chromatin immunoprecipitation assay, hepatocyte, hepatoma cell line, PMID 16357103
- VDR physically associates with SULT2A1 promoter (physical association). chromatin immunoprecipitation assay, epithelial cell, colorectal adenocarcinoma cell line, PMID 16357103
- VDR physically associates with Snw1 (physical association). pull down, PMID 11514567
- VDR physically associates with Spp1 promoter (physical association; Spp1 DNA). chromatin immunoprecipitation assay, osteoblast, osteoblast, PMID 12796488
- VDR physically associates with TCF3 (physical association; TCF3 RNA). coimmunoprecipitation, epithelial cell, breast adenocarcinoma cell line, PMID 16252006
- VDR physically associates with TMEM37 gene (physical association; TMEM37 DNA). chromatin immunoprecipitation assay, monocyte, peripheral blood, PMID 24185200
- VDR physically associates with TRIM24 (physical association). pull down, PMID 9115274
- VDR physically associates with TRPV4 promoter (physical association; TRPV4 DNA). chromatin immunoprecipitation assay, B cell, peripheral blood mononuclear cell, PMID 20926124
- VDR physically associates with ZBTB16 (physical association). anti tag coimmunoprecipitation, epithelial cell, embryonic kidney cell line, PMID 12460926
- VDR physically associates with ZBTB16 (physical association). pull down, PMID 12460926
- VDR physically associates with phospho-Thr-389-RPS6KB1 (physical association). coimmunoprecipitation, epithelial cell, colorectal adenocarcinoma cell line, PMID 12036952
- VDR transcriptionally up-regulates DPT (transcriptional regulation; DPT DNA). electrophoretic mobility supershift assay, PMID 17547532
- VDR transcriptionally up-regulates HRH1 (transcriptional regulation; HRH1 DNA). electrophoretic mobility supershift assay, PMID 17547532
- VDR, SMARCA2 and CEBPA form a complex at the CAMP promoter (physical association; CAMP DNA). chromatin immunoprecipitation assay, epithelial cell of lung, lung adenocarcinoma cell line, PMID 25078430